ML324
Homo sapiens, Comparative Toxicogenomics Database, MeSH C000722507

ML324 results in increased expression of protein:
- ATF3, ATF4, BCL2L11, DDIT3, TNFRSF10B (PMID 34999051)

ML324 results in increased cleavage of protein:
- CASP3 (PMID 34999051)

ML324 results in increased phosphorylation of protein:
- EIF2S1 (PMID 34999051)

Interactions in context:
- ATF3 protein affects the reaction [ML324 results in increased cleavage of CASP3 protein] (PMID 34999051)
- ATF3 protein affects the reaction [ML324 results in increased expression of BCL2L11 protein] (PMID 34999051)
- ATF3 protein affects the reaction [ML324 results in increased expression of TNFRSF10B protein] (PMID 34999051)
- ML324 inhibits the reaction [KDM4E protein binds to ATF3 promoter] (PMID 34999051)
- BCL2L11 protein affects the reaction [ML324 results in increased cleavage of CASP3 protein] (PMID 34999051)
- DDIT3 protein affects the reaction [ML324 results in increased expression of BCL2L11 protein] (PMID 34999051)
- ML324 inhibits the reaction [KDM4E protein binds to BCL2L11 promoter] (PMID 34999051)
- TNFRSF10B protein affects the reaction [ML324 results in increased expression of BCL2L11 protein] (PMID 34999051)
- DDIT3 protein affects the reaction [ML324 results in increased cleavage of CASP3 protein] (PMID 34999051)
- TNFRSF10B protein affects the reaction [ML324 results in increased cleavage of CASP3 protein] (PMID 34999051)
- DDIT3 protein affects the reaction [ML324 results in increased expression of TNFRSF10B protein] (PMID 34999051)
- ML324 inhibits the reaction [KDM4E protein binds to DDIT3 promoter] (PMID 34999051)

Effects on cell and tissue processes:
- BCL2L11 protein affects the reaction [ML324 results in increased apoptotic process], in Hepatocytes, Cell Line, Tumor (PMID 34999051)
- ML324 results in increased apoptotic process, in Hepatocytes, Cell Line, Tumor (PMID 34999051)
- ATF3 protein affects the reaction [ML324 results in decreased cellular metabolic process], in Hepatocytes, Cell Line, Tumor (PMID 34999051)
- DDIT3 protein affects the reaction [ML324 results in decreased cellular metabolic process], in Hepatocytes, Cell Line, Tumor (PMID 34999051)
- ML324 results in decreased cellular metabolic process, in Hep G2 Cells (PMID 34999051)
- ML324 results in decreased cellular metabolic process, in Hepatocytes, Cell Line, Tumor (PMID 34999051)
- TNFRSF10B protein affects the reaction [ML324 results in decreased cellular metabolic process], in Hepatocytes, Cell Line, Tumor (PMID 34999051)
- ML324 results in increased histone H3-K36 trimethylation, in Hep G2 Cells (PMID 34999051)
- ML324 results in increased histone H3-K36 trimethylation, in Hepatocytes, Cell Line, Tumor (PMID 34999051)
- ML324 results in increased histone H3-K9 trimethylation, in Hep G2 Cells (PMID 34999051)
- ML324 results in increased histone H3-K9 trimethylation, in Hepatocytes, Cell Line, Tumor (PMID 34999051)
